Reaction: H(+) [side 1] + W [side 1] + ADP [side 1] + phosphate [side 1] = W [side 2] + ATP [side 1] + H2O [side 1]
Mass and charge balanced. Transport between compartments.

The same reaction in each source database:
- ModelSEED: H2O [inside] + ATP [inside] + Tungsten [outside] = ADP [inside] + Phosphate [inside] + H+ [inside] + Tungsten [inside]

Names: Tungsten ABC transport

Source identifiers: ModelSEED rxn05182
MetaNetX MNXR134805
